Relations of Homo sapiens TRIM67-AS1 in Comparative Toxicogenomics Database, through Pathway Commons

TRIM67-AS1 is affected by cadmium atom [PMID 35301059].